1NMPP1 compound
Mus musculus, Comparative Toxicogenomics Database, MeSH C582212

1NMPP1 compound results in decreased activity of protein mutant form:
- Ntrk2 (PMID 27417517)

Interactions in context:
- [NTRK2 protein mutant form results in increased susceptibility to 1NMPP1 compound] which results in decreased expression of CCK mRNA (PMID 27417517)
- [NTRK2 protein mutant form results in increased susceptibility to 1NMPP1 compound] which results in decreased expression of CORT mRNA (PMID 27417517)
- [NTRK2 protein mutant form results in increased susceptibility to 1NMPP1 compound] which results in decreased expression of DLG4 mRNA (PMID 27417517)
- [NTRK2 protein mutant form results in increased susceptibility to 1NMPP1 compound] which results in decreased expression of GABRA5 mRNA (PMID 27417517)
- [NTRK2 protein mutant form results in increased susceptibility to 1NMPP1 compound] which results in increased expression of GABRB3 mRNA (PMID 27417517)
- [NTRK2 protein mutant form results in increased susceptibility to 1NMPP1 compound] which results in decreased expression of GAD1 mRNA (PMID 27417517)
- [NTRK2 protein mutant form results in increased susceptibility to 1NMPP1 compound] which results in increased expression of GRIA1 mRNA (PMID 27417517)
- [NTRK2 protein mutant form results in increased susceptibility to 1NMPP1 compound] which results in increased expression of GRIN2A mRNA (PMID 27417517)
- [NTRK2 protein mutant form results in increased susceptibility to 1NMPP1 compound] which results in increased expression of GRIN2B mRNA (PMID 27417517)
- [NTRK2 protein mutant form results in increased susceptibility to 1NMPP1 compound] which results in decreased expression of NPY mRNA (PMID 27417517)
- NTRK2 protein mutant form results in increased susceptibility to 1NMPP1 compound (PMID 27417517)
- [NTRK2 protein mutant form results in increased susceptibility to 1NMPP1 compound] which results in decreased expression of SST mRNA (PMID 27417517)
- [NTRK2 protein mutant form results in increased susceptibility to 1NMPP1 compound] which results in increased expression of NTRK2 mRNA (PMID 27417517, 27417517)
- [NTRK2 protein mutant form results in increased susceptibility to 1NMPP1 compound] which results in increased expression of NTRK2 mRNA alternative form (PMID 27417517, 27417517)
